Curated chemical-gene interactions, Comparative Toxicogenomics Database
Organism: Cricetulus griseus

The compound results in increased mutagenesis of protein:
- HPRT1 (PMID 8379213)

Compound: Atrazine (MeSH D001280)
